Receptor: GTR1
Organism: Arabidopsis thaliana

Ligands in cell-cell communication lists:
1. AT3G27950: listed by PlantPhoneDB; from STRING
2. MPL1: listed by PlantPhoneDB; from interactome2.0